Organism: Homo sapiens

Regulation collected from pathway and interaction resources:
1. IL17A (Interleukin-17A) activates [this gene product] [CellTalkDB, DLRP, Fantom5, Guide2Pharma, HINT, HPMR, HPRD, InnateDB, Kirouac2010, Ramilowski2015, SIGNOR, STRING, UniProt, Wang, connectomeDB2020, iTALK; PMID 93675399367539, 9367539, 19838198, 23695682, 28827714, 33961781, 35863378, 36260993, 11058597, 17911633, 18684971]
2. IL17F (Interleukin-17F) activates [this gene product] [CellTalkDB, EMBRACE, Fantom5, Guide2Pharma, HINT, InnateDB, Ramilowski2015, STRING, UniProt, connectomeDB2020, iTALK; PMID 18684971, 19838198, 28827714]
3. [this gene product] ([this gene product]) acts on [this gene product] [Cellinker, HINT; PMID 19838198, 28827714, 35863378]
4. TRAF3IP2 (E3 ubiquitin ligase TRAF3IP2) activates [this gene product] [HINT, InnateDB, KEGG; PMID 17035243, 17277779]
5. GSK3A (Glycogen synthase kinase-3 alpha) inhibits [this gene product] [PhosphoSite, SIGNOR; PMID 26871944]
6. GSK3B (Glycogen synthase kinase-3 beta) inhibits [this gene product] [PhosphoSite, SIGNOR, iPTMnet; PMID 26871944]
7. IL17C (Interleukin-17C) activates [this gene product] [Guide2Pharma, connectomeDB2020; PMID 21993848]
8. IL25 (Interleukin-25) activates [this gene product] [Guide2Pharma, InnateDB, scConnect; PMID 19838198]
9. Signalling regulators without a cited paper, each activates [this gene product]: IL17B [Guide2Pharma, scConnect]
10. FOXP3 (Forkhead box protein P3) regulates transcription of [this gene product] [HTRIdb; PMID 20554955]
11. STAT1 (Signal transducer and activator of transcription 1-alpha/beta) induces transcription of [this gene product] [ExTRI, NTNU.Curated; PMID 21659501]
12. hsa-miR-192* targets the mRNA of [this gene product] [ncRDeathDB; PMID 25489847]
13. hsa-miR-192-5p targets the mRNA of [this gene product] [ncRDeathDB; PMID 25489847]
14. Phosphorylation at Thr780 by GSK3B [PhosphoSite, SIGNOR; PMID 26871944]; GSK3A [PhosphoSite, SIGNOR; PMID 26871944]

Intercellular roles and location: adhesion, cell adhesion, cell surface, extracellular, intracellular, ligand, plasma membrane, plasma membrane transmembrane, receptor, secreted, transmembrane, transmembrane predicted

Target: IL17RA
Identifier: Q96F46
Protein name: Interleukin-17 receptor A